Vitamin D synthesis and activation pathway
Vitamin D and Its Role in Rheumatic Diseases. Maritza Vidal, et al. Metabolites. 2025 Apr;15(4). PMC12029499, F1

Vitamin D synthesis and activation pathway. VDBP: vitamin D-binding protein; CYP2R1: 25-hydroxylase enzyme; CYP27B1: 1-α-hydroxylase enzyme; CYP24A1: 24-hydroxylase enzyme. After ultraviolet B (UVB) radiation with wavelengths of approximately 295–315 nanometers (nm) in the skin, 7-dehydrocholesterol is converted to pre-vitamin D3 followed by conversion to cholecalciferol by thermal isomerization. Diet can provide vitamin D2 (ergocalciferol) and D3 in minor amounts. Cholecalciferol is transported to the liver bound to VDBP, where CYP2R1 and CYP27A1 enzymes are responsible for its first hydroxylation forming calcidiol, which afterwards is transported to the kidney for a second hydroxylation through CYP27B1 to form calcitriol (1,25(OH)2D3), the active form of vitamin D. CYP24A1 is responsible for catabolism of vitamin D into 24,25(OH)D3 and 1,24,25(OH)2D3, respectively. Levels of calcitriol are determinants for the self-regulation by this mechanism

Text mining of the figure suggests these Homo sapiens genes: SAMD9L, VIT, CYP24A1, CYP2R1, CYP27B1
